Kinetic measurements of one enzymatic reaction
Ovis aries: L-iditol 2-dehydrogenase (EC 1.1.1.14).
  forward direction; pH 9.9, 23.5 °C; concentration((R)-1,2-Butanediol) 0.00804 to 0.21 M, Km((R)-1,2-Butanediol) 0.042 M, kcat 2.5 s^-1, kcat/Km((R)-1,2-Butanediol) 6e+04 M^-1 s^-1, concentration(NAD+) 0.001 M
Ovis aries: L-iditol 2-dehydrogenase (EC 1.1.1.14), SORD (P07846). Source: Substrate specificity of sheep liver sorbitol dehydrogenase (PMID 9461546).
  forward direction; tissue liver; pH 7.4, 23.5 °C; concentration((R)-1,2-Butanediol) 0.007 to 0.18 M, kcat/Km((R)-1,2-Butanediol) 5800 M^-1 s^-1, kcat 0.21 s^-1, concentration(NAD+) 0.001 M, Km((R)-1,2-Butanediol) 0.036 M

Reaction: NAD+ + (R)-1,2-Butanediol <-> Unknown + NADH + H+ (SABIO-RK)